Organism: Staphylococcus aureus (strain COL)

Sub-pathway: propanoate from L-threonine
Step 1 of 4: L-threonine dehydratase catabolic TdcB, gene tdcB (SACOL1477), UniProt Q5HFY5, EC 4.3.1.19
  L-threonine = 2-oxobutanoate + NH4(+) [RHEA:22108]
  Cofactors: pyridoxal 5'-phosphate
  Regulation: Each protein molecule can bind up to four molecules of AMP, which act as an allosteric activator to the enzyme.
  Function: Catalyzes the anaerobic formation of alpha-ketobutyrate and ammonia from threonine in a two-step reaction. The first step involved a dehydration of threonine and a production of enamine intermediates (aminocrotonate), which tautomerizes to its imine form (iminobutyrate). Both intermediates are unstable and short-lived. The second step is the nonenzymatic hydrolysis of the enamine/imine intermediates to form 2-ketobutyrate and free ammonia. In the low water environment of the cell, the second step is accelerated by RidA (By similarity).

Pathway: L-threonine degradation via propanoate pathway (amino-acid degradation) in Staphylococcus aureus (strain COL).
